Reaction catalysed:
- 1-phospho-alpha-D-glucuronate + UTP + H(+) = UDP-alpha-D-glucuronate + diphosphate
Rhea reactions: 1-phospho-alpha-D-glucuronate + UTP + H(+) = UDP-alpha-D-glucuronate + diphosphate (RHEA:16325)

This is EC 2.7.7.44, glucuronate-1-phosphate uridylyltransferase.
Class: Transferases (EC 2.-.-.-) > Transferring phosphorus-containing groups (EC 2.7.-.-) > Nucleotidyltransferases (EC 2.7.7.-)
Comments:
- Also acts slowly with CTP.
